Adrenoleukodystrophy, X-Linked (SMP0000516, PW000492)

Organism: Homo sapiens
Category: Metabolite Pathway / Disease

Description
Adrenoleukodystrophy (ALD) is an X-linked recessive transmission disease. Central nervous system signs and symptoms have been consistently more prominent than signs of adrenal involvement. Behavioral changes are the most common initial finding and range from aggressive outbursts to withdrawal. Such behavior is generally accompanied by a gradually failing memory and poor school performance. Loss of vision is an early finding in some patients and is a prominent feature at some stage in most affected individuals. The initial visual loss appears as homonomous hemianopsia in some individuals and is usually associated with intact pupillary reflexes. Optic atrophy is less common as an initial finding but eventually develops in almost all cases. Gait disturbance is also an early finding and as is stiff-legged, unsteady and accompanied by hyperreflexia. In almost all cases there is spastic quadraplegia and a variable degree of decorticate posturing. Hearing loss, dysarthria and dysphagia develop at about the same time as gait disturbance. Seizures are a typical symptom in many affected individuals in the the end stages of the disease progression.

Proteins
ATP-binding cassette sub-family D member 1 (ABCD1, P33897); ATP-binding cassette sub-family D member 2 (ABCD2, Q9UBJ2); Peroxisomal membrane protein PEX13 (PEX13, Q92968); Peroxisomal membrane protein PEX14 (PEX14, O75381); Carnitine O-acetyltransferase (CRAT, P43155); Peroxisomal membrane protein 11C (PEX11G, Q96HA9); Mitochondrial carnitine/acylcarnitine carrier protein (SLC25A20, O43772); Carnitine O-palmitoyltransferase 2, mitochondrial (CPT2, P23786); Long-chain-fatty-acid--CoA ligase 1 (ACSL1, P33121); Peroxisomal carnitine O-octanoyltransferase (CROT, Q9UKG9)

Metabolites
Acetyl-CoA; Adenosine diphosphate; Adenosine triphosphate; Coenzyme A; Dodecanoic acid; Hexacosanoic acid; Hexacosanoyl-CoA; L-Acetylcarnitine; L-Carnitine; Lauroyl-CoA; Tetracosanoic acid; Tetracosanoyl-CoA; Tetradecanoyl-CoA

Steps
1. Adenosine triphosphate + Tetracosanoic acid + Coenzyme A => Adenosine diphosphate + Tetracosanoyl-CoA; catalyst: Long-chain-fatty-acid--CoA ligase 1 (ACSL1); EC 6.2.1.3; in Cytosol
2. Transport: Tetracosanoyl-CoA [Cytosol] => Tetracosanoyl-CoA [Peroxisome]; transporter: ATP-binding cassette sub-family D (ABCD1, ABCD2)
3. Adenosine triphosphate + Hexacosanoic acid + Coenzyme A => Adenosine diphosphate + Hexacosanoyl-CoA; catalyst: Long-chain-fatty-acid--CoA ligase 1 (ACSL1); EC 6.2.1.3; in Cytosol
4. Transport: Hexacosanoyl-CoA [Cytosol] => Hexacosanoyl-CoA [Peroxisome]; transporter: ATP-binding cassette sub-family D (ABCD1, ABCD2)
5. Transport: Dodecanoic acid [Peroxisome] => Dodecanoic acid [Cytosol]; transporter: Peroxisomal membrane protein 11C (PEX11G)
6. Transport: Dodecanoic acid [Cytosol] => Dodecanoic acid [Mitochondrion]; transporter: Mitochondrial carnitine/acylcarnitine carrier protein (SLC25A20)
7. Coenzyme A + Dodecanoic acid => Lauroyl-CoA + L-Carnitine; catalyst: Carnitine O-palmitoyltransferase 2, mitochondrial (CPT2); EC 2.3.1.21; in Cytosol
8. Lauroyl-CoA => Coenzyme A + Dodecanoic acid; catalyst: Peroxisomal carnitine O-octanoyltransferase (CROT); EC 2.3.1.137; in Peroxisome
9. L-Acetylcarnitine + L-Carnitine => Coenzyme A + Acetyl-CoA; catalyst: Carnitine O-acetyltransferase (CRAT); EC 2.3.1.7; in Mitochondrion
10. L-Carnitine + Acetyl-CoA => Coenzyme A + L-Acetylcarnitine; catalyst: Carnitine O-acetyltransferase (CRAT); EC 2.3.1.7; in Peroxisome
11. Transport: L-Acetylcarnitine [Cytosol] => L-Acetylcarnitine [Mitochondrial Matrix]; transporter: Mitochondrial carnitine/acylcarnitine carrier protein (SLC25A20)
12. Transport: L-Acetylcarnitine [Peroxisome] => L-Acetylcarnitine [Cytosol]; transporter: Peroxisomal membrane protein (PEX14, PEX13)

Linked pathways
Beta oxidation via Tetracosanoyl-CoA, Acetyl-CoA, Tetradecanoyl-CoA; Beta oxidation via Hexacosanoyl-CoA, Lauroyl-CoA, Acetyl-CoA; Beta oxidation via Lauroyl-CoA, Acetyl-CoA

References
PMID 20301491, PMID 9256488, PMID 444549, PMID 15466478, PMID 10407780, PMID 10051453, PMID 11673457, PMID 10527927, PMID 1607358, PMID 8584017, PMID 14702039, PMID 10486279